scyllo-inositol 2-dehydrogenase (NADP(+))
Rhea reaction RHEA:39063

Enzyme classification: EC 1.1.1.371, scyllo-inositol 2-dehydrogenase (NADP(+))
Equation: scyllo-inositol + NADP(+) = scyllo-inosose + NADPH + H(+)
Left side:
- scyllo-inositol: CHEBI:10642; formula C6H12O6, charge 0; SMILES O[C@H]1[C@H](O)[C@@H](O)[C@H](O)[C@@H](O)[C@@H]1O
- NADP(+) [NADP(3−)]: CHEBI:58349; formula C21H25N7O17P3, charge -3; SMILES NC(=O)c1ccc[n+]([C@@H]2O[C@H](COP(=O)([O-])OP(=O)([O-])OC[C@H]3O[C@@H](n4cnc5c(N)ncnc54)[C@H](OP(=O)([O-])[O-])[C@@H]3O)[C@@H](O)[C@H]2O)c1
Right side:
- scyllo-inosose [myo-2-inosose]: CHEBI:17811; formula C6H10O6, charge 0; SMILES O=C1[C@@H](O)[C@H](O)[C@@H](O)[C@H](O)[C@H]1O
- NADPH [NADPH(4−)]: CHEBI:57783; formula C21H26N7O17P3, charge -4; SMILES NC(=O)C1=CN([C@@H]2O[C@H](COP(=O)([O-])OP(=O)([O-])OC[C@H]3O[C@@H](n4cnc5c(N)ncnc54)[C@H](OP(=O)([O-])[O-])[C@@H]3O)[C@@H](O)[C@H]2O)C=CC1
- H(+) [hydron]: CHEBI:15378; formula H, charge 1; SMILES [H+]
Reaction SMILES (left to right): O[C@H]1[C@H](O)[C@@H](O)[C@H](O)[C@@H](O)[C@@H]1O.NC(=O)C1=CC=C[N+]([C@@H]2O[C@H](COP(=O)([O-])OP(=O)([O-])OC[C@H]3O[C@@H](N4C=NC5=C4N=CN=C5N)[C@H](OP(=O)([O-])[O-])[C@@H]3O)[C@@H](O)[C@H]2O)=C1>>O=C1[C@@H](O)[C@H](O)[C@@H](O)[C@H](O)[C@H]1O.NC(=O)C1=CN([C@@H]2O[C@H](COP(=O)([O-])OP(=O)([O-])OC[C@H]3O[C@@H](N4C=NC5=C4N=CN=C5N)[C@H](OP(=O)([O-])[O-])[C@@H]3O)[C@@H](O)[C@H]2O)C=CC1.[H+]
Status: approved, chemically balanced.
Gene Ontology function: GO:0102497 scyllo-inositol dehydrogenase (NADP+) activity
Cross-references: KEGG R09954; MetaCyc RXN-14347

Enzymes curated in Swiss-Prot (2 proteins, 1 organisms):
- Bacillus subtilis (strain 168): iolU, scyllo-inositol 2-dehydrogenase (NADP(+)) IolU (O05265; experimental; PMID:28043209); iolW, scyllo-inositol 2-dehydrogenase (NADP(+)) IolW (O32223; experimental; PMID:20133360, PMID:28043209)

Literature: PMID:20133360
